Organism: Homo sapiens
Source: miRTarBase
Content: experimentally tested microRNA to target interactions; genes are those of the organism named

Weak evidence from HITS-CLIP, PMID 19536157 (1):
- PARL (presenilin associated rhomboid like)

Weak evidence from HITS-CLIP, PMID 23824327 (4):
CPSF6 FPR3 NEDD9 PXDN

Weak evidence from PAR-CLIP, PMID 20371350 (2):
- RREB1 (ras responsive element binding protein 1)
- AMER2 (APC membrane recruitment protein 2)

Weak evidence from PAR-CLIP, PMID 21572407 (2):
- HNRNPA0 (heterogeneous nuclear ribonucleoprotein A0)
- PLEKHF2 (pleckstrin homology and FYVE domain containing 2)

Weak evidence from PAR-CLIP, PMID 22100165 (1):
- SRP68 (signal recognition particle 68)

Weak evidence from PAR-CLIP, PMID 23592263 (3):
- TFAM (transcription factor A, mitochondrial)
- RPL13A (ribosomal protein L13a)
- GRK2 (G protein-coupled receptor kinase 2)

Weak evidence from PAR-CLIP, PMID 24398324 (1):
- ACTB (actin beta)

Weak evidence from PAR-CLIP, PMID 27292025 (1):
- MTRNR2L1 (MT-RNR2 like 1 (pseudogene))

microRNA: hsa-miR-3912-3p
